Compound: tRNA(Arg)
KEGG compound C01636

[Reactions]
- ATP + L-Arginine + tRNA(Arg) <=> AMP + Diphosphate + L-Arginyl-tRNA(Arg) (R03646, EC 6.1.1.19)
- L-Arginyl-tRNA(Arg) + Protein <=> tRNA(Arg) + L-Arginyl-protein (R03862, EC 2.3.2.8)

[Comment]
- Generic compound in reaction hierarchy

[Cross-references]
- PubChem: 4785
